palmitoleate biosynthesis II (plants and bacteria)

Organism: Arabidopsis thaliana
Source: AraCyc 15.0

Identifier: PWY-5366
Synonyms: palmitoleic acid biosynthesis
Pathway class: Palmitoleate Biosynthesis
Linked pathways: a palmitoyl-[acp] -> palmitate biosynthesis II (bacteria and plants)
Evidence: experimental
References: PMID 1455229

Summary:
Summary from MetaCyc:

Palmitoleate (16:1Δ9) is a common unsaturated fatty acid, found in bacteria, fungi [PMID 8294460], plants [PMID 7548115] and animals [PMID 14321753, 6030882]. It comprises from 10% to 65% of the seed oil of several plants.

Palmitoleate can be formed directly from the saturated fatty acid palmitate by the action of Δ9 desaturase enzymes. Such enzymes have been reported from cyanobacteria [PMID 7929259, 10937442, 16689682, 17385315], fungi [PMID 2674136, 12055292], higher plants [PMID 12208502, 8861937], fish [PMID 11170264] and mammals [PMID 16443825].

Desaturase enzyme do not operate on a free acid substrate. Three types of desaturases are known, that act on acyl-CoA, acyl-[acp], and acyl-lipid conjugates, respectively. In many bacteria and some plants palmitoleate is derived from a palmitoyl-[acp], as shown in this pathway [PMID 9154992]. In mammals the enzyme acts only on CoA-derivatives [PMID 16443825], while in some plants and cyanobacteria the desaturase acts on fatty acids embedded within the structure of lipids [PMID 7929259] (see palmitoleate biosynthesis III (cyanobacteria)).

For an alternative pathway for the biosynthesis of palmitoleate, found in the bacterium Escherichia coli, see palmitoleate biosynthesis I (from (5Z)-dodec-5-enoate).

Steps:
1. a palmitoyl-[acp] + 2 reduced ferredoxin [iron-sulfur] cluster + oxygen + 2 H+ => a palmitoleoyl-[acp] + 2 oxidized ferredoxin [iron-sulfur] cluster + 2 H2O (EC 1.14.19.2; RXN-8389)
   no enzyme is linked to this step in the database
2. a palmitoleoyl-[acp] + H2O => palmitoleate + a soluble [acyl-carrier protein] + H+ (EC 3.1.2.14; RXN-9550; location: plastid stroma, cytosol)
   enzyme: oleoyl-[acyl-carrier-protein] hydrolase, encoded by AT1G68260.1, AT1G68280.1, AT1G35290.1, AT1G35250.1; evidence: computational
   enzyme: palmitoleoyl-[acp] thioesterase, encoded by AT1G08510.1; located in plastid
   enzyme: acyl-lipid thioesterase, encoded by AT1G68260; evidence: experimental, PMID 24214063. Note: This reaction is mirrored by 14:1, 12:0 and 14:0 fatty acids.
   enzyme: acyl-lipid thioesterase, encoded by AT1G68280, AT1G35290; evidence: experimental, PMID 24214063

Genes (6): AT1G68260, FATB, AT1G68280, AT1G35290, AT1G35250, FdC1
